SQOR: pathway-derived functional interactions
Reactome functional interaction network. Organism: Homo sapiens.

- SQOR is acted on by [catalysis] ETHE1, TST.